Synaptic vesicle cycle pathway modified from the KEGG database [29]
Unveiling mitochondria as central components driving cognitive decline in alzheimer's disease through cross-transcriptomic analysis of hippocampus and entorhinal cortex microarray datasets. Pajaree Sonsungsan, et al. Heliyon. 2024 Oct 30;10(20). PMC11534180, F5

Synaptic vesicle cycle pathway modified from the KEGG database [29]. The protein marked in green indicated the significant DEGs in the current study

Candidate Homo sapiens genes, from OCR of the figure and alias matching: SNAR-E, RAB3A, SNAP25, NSF
